Operon: rcsA
Species: Escherichia coli K-12 MG1655
Database: RegulonDB 14.5
Location: 2023968-2024591, forward strand
Promoter sequences: the transcription start is the capital letter

Genes in order:
1. rcsA (b1951): DNA-binding transcriptional activator RcsA

Transcription units:
- rcsA, from promoter rcsAp (sigma70), start -132 from rcsA, sequence ctcactcacatatcgcaacatttactttactttaagacaattccaggcaaattatacaacActttacgggatagtaagtcc; activated by RcsAB, GadE; repressed by H-NS. Strong evidence, PMID 9882673, 19783745, 23421615.
